Organism: Homo sapiens
Source: UniProt location, location

Members (179):
2, ABR, ADAM10, ADAM11, ADAM22, ADCY8, ADGRL1, ADGRL3, ALCAM, ALDH1A1, AMIGO1, ANK3, ARL8A, ARL8B, ATAT1, ATCAY, ATL1, ATOH7, ATP1A1, ATP6AP2, ATP7A, AVIL, AZIN2, BACE1, BCAR1, BCR, BTBD8, C4A, C4B, C9orf72, CADM2, CCSAP, CFL1, CLCN2, CNR1, CNTNAP2, CPEB4, CPT1C, CTNNA2, DGKI, DHX36, DIP2B, DLG2, DLG4, DOCK7, DSCAM, DST, ELAVL4, EMX2, EPHA4
EPHA5, EPHB2, FAM168B, FKBP15, FKBP4, FLRT3, FMR1, FXR1, FZD5, GAP43, GARS1, GLDN, GPER1, GPM6A, GRIPAP1, HAP1, HDAC6, HTR2A, IGF2BP1, IGHMBP2, IL1RAPL1, IL31RA, IQCJ-SCHIP1, KCNA1, KCNA2, KCNA4, KCNAB2, KCNB1, KCNC1, KCNC2, KCNC3, KCNH1, KCNK2, KCNK4, KIF13B, KIF1A, KIF20B, KIF21A, KIF21B, KLHL20, KLHL24, L1CAM, LGI3, LLGL1, LMTK3, LRFN3, LRP2, LRRK2, MACO1, MADD
MAP6, MAP7D2, MAPK8IP3, MAPT, MAST1, MINK1, MTMR2, MYCBP2, N4BP3, NECAB2, NEFH, NEFL, NEFM, NEK3, NGDN, NMNAT2, NRCAM, NTRK2, OLFM1, OPHN1, OPN4, OPRM1, PALLD, PALM, PALS1, PRPH, PRRT2, PSEN1, PTPRN, PTPRS, RAB3A, RNF6, ROBO1, ROGDI, ROR1, RTN4R, RTN4RL2, SARM1, SBF2, SCN1B, SCN2B, SCN8A, SCN9A, SEPTIN11, SEPTIN14, SEPTIN4, SEPTIN8, SETX, SH2D3C, SHTN1
SLC18A2, SLC38A7, SLC38A8, SLC4A10, SLC5A7, SLC6A2, SLC6A3, SMN1, SNCA, SPAST, SPG11, SRCIN1, SSNA1, STMN2, STMN3, STMN4, SYAP1, SYT11, TENM3, TH, TMEM108, TMEM151A, TPGS1, TRIM46, TRPM1, UNC5C, VSTM5, WDFY3, ZPR1

Category: Axon